# Tyrosine-protein phosphatase non-receptor type 9 (gene PTPN9, UniProt P43378, HMDBP08938, locus 15q24.2); also called PTPase MEG2, Protein-tyrosine phosphatase MEG2

Organism: Homo sapiens
Type: enzyme
EC: 3.1.3.48
Location: Cytoplasm (Probable)
General function: Involved in phosphatase activity
Specific function: Protein-tyrosine phosphatase that could participate in the transfer of hydrophobic ligands or in functions of the Golgi apparatus.
Domains: CRAL_TRIO (PF00650), CRAL_TRIO_N (PF03765), Y_phosphatase (PF00102)

## Reactions
Protein tyrosine phosphate + Water = protein tyrosine + Phosphate (experimental data)

## Associated metabolites
Phosphate; Water

## Gene Ontology
Cellular component: cytoplasmic part
Function: catalytic activity; hydrolase activity; phosphoric ester hydrolase activity; phosphatase activity; phosphoprotein phosphatase activity; protein tyrosine phosphatase activity; hydrolase activity, acting on ester bonds
Molecular function: non-membrane spanning protein tyrosine phosphatase activity
Process: cellular metabolic process; phosphorus metabolic process; metabolic process; phosphate metabolic process; dephosphorylation; protein amino acid dephosphorylation

## References
PMID 15489334, PMID 19413330, PMID 19167335, PMID 1557404